A compound

Properties
- Formula: C22H29N3O6S
- Exact mass: 463.1777
- Mol weight: 463.55

Classification
- Prodrugs [br08324.html]

This compound is Pivampicillin.
KEGG compound C11750

Comment
- Same as: D08396

Cross-references
- CAS: 33817-20-8
- PubChem: 13915
- ChEBI: 8255
- NIKKAJI: J17.773C
